Pathway figure: Non-canonical Smad-independent pathway
Paper: Atherosclerosis-induced arterial erectile dysfunction: pathogenesis, diagnosis, and therapeutic strategies. Feng Lyu, et al. Transl Androl Urol. 2025 Sep 26;14(9). PMC12541499, F3
Possible Homo sapiens genes, matched automatically to the figure's text: GRB2, RHOA, MTOR

Caption: Non-canonical Smad-independent pathway. There are non-classical pathways for TGF-β signaling, in which the Erk/MAPK signaling pathway is involved in downstream signaling. The TGF-β receptor, upon phosphorylation, recruits ShcA, Grb2, and Sos. The Grb2/Sos complex activates Ras, which in turn triggers gene regulation through Raf, MEK1/2, and Erk1/2. In addition, TGF-β signaling activates Akt through PI3K, which regulates translation through mTOR (97). In addition, TGF-β signaling activates Akt through PI3K, which regulates translation through mTOR. Akt can also be activated through non-classical pathways. RhoA and ROCK can also be regulated by TGF-β in a Smad-independent manner. TGF-β (98,99) mediates EMT in cancer cells by interfering with cell adhesion and epithelial gene expression and increasing mesenchymal protein expression. Smad-dependent pathway induces the expression of SNAIL, SLUG, ZEB, and TWIST transcription factors, which mediate pontine dissociation. Smad-non-dependent pathway facilitates cytoskeletal remodeling through ERK activation and Rho-GTPase (100,101). ERK enhances the Smad transcriptional activity and assists in TGF-β/Smad-dependent EMT. TGF-β receptor phosphorylation also activates non-classical pathways such as Rho, PI3K/Akt and Grb2/SOS. EMT, epithelial-mesenchymal transition; mTOR, mechanistic target of rapamycin; TGF-β, transforming growth factor-β
